a 5'-end (N(7)-methyl 5'-triphosphoguanosine)-(purine-ribonucleoside) in mRNA + H2O = N(7)-methyl-GMP + a 5'-end diphospho-(purine-ribonucleoside) in mRNA + 2 H(+)
Rhea reaction RHEA:37099

Left side:
- a 5'-end (N(7)-methyl 5'-triphosphoguanosine)-(purine-ribonucleoside) in mRNA: GENERIC:12925; reactive part a 5'-(N(7)-methyl 5'-triphosphoguanosine)-(purine-ribonucleoside) residue (CHEBI:133968)
- H2O [water]: CHEBI:15377; formula H2O, charge 0; SMILES O
Right side:
- N(7)-methyl-GMP [7-methylguanosine 5'-phosphate(1−)]: CHEBI:58285; formula C11H15N5O8P, charge -1; SMILES C[n+]1cn([C@@H]2O[C@H](COP(=O)([O-])[O-])[C@@H](O)[C@H]2O)c2nc(N)[nH]c(=O)c21
- a 5'-end diphospho-(purine-ribonucleoside) in mRNA: GENERIC:13929; reactive part a 5'-diphospho-(purine-ribonucleoside) residue (CHEBI:138276)
- 2 x H(+) [hydron]: CHEBI:15378; formula H, charge 1; SMILES [H+]
Reaction SMILES (left to right): *O[C@H]1[C@@H](O)[C@H](*)O[C@@H]1COP(=O)([O-])OP(=O)([O-])OP(=O)([O-])OC[C@H]1O[C@@H](N2C=[N+](C)C3=C2N=C(N)NC3=O)[C@H](O)[C@@H]1O.[H]O[H]>>C[N+]1=CN([C@@H]2O[C@H](COP(=O)([O-])[O-])[C@@H](O)[C@H]2O)C2=C1C(=O)NC(N)=N2.*O[C@H]1[C@@H](O)[C@H](*)O[C@@H]1COP(=O)([O-])OP(=O)([O-])[O-].[H+].[H+]
Status: approved, chemically balanced.
Gene Ontology function: GO:0140932 5'-(N(7)-methyl 5'-triphosphoguanosine)-[mRNA] diphosphatase activity
Specific form of: a 5'-end (N(7)-methyl 5'-triphosphoguanosine)-ribonucleoside in mRNA + H2O = a 5'-end diphospho-ribonucleoside in mRNA + N(7)-methyl-GMP + 2 H(+) (RHEA:65388)

Literature: PMID:12871939, PMID:16963086, PMID:18839960, PMID:15383679, PMID:22985415, PMID:12366830, PMID:14523240, PMID:15273322, PMID:15769464, PMID:18441014
